Kinetic measurements of one enzymatic reaction
Escherichia coli: In phosphorous-containing anhydrides (EC 3.6.1), rsgA (P39286). Source: YjeQ, an essential, conserved, uncharacterized protein from Escherichia coli, is an unusual GTPase with circularly permuted G-motifs and marked burst kinetics (PMID 12220175).
  - forward direction; rate law Michaelis-Menten; recombinant; pH 7.5, 23 °C; Km(dGTP) 0.0016 ± 0.0002 M, kcat 0.001972 ± 8.333e-05 s^-1, concentration(unknown compound) 1e-06 M, concentration(dGTP) 1e-05 to 0.005 M, kcat/Km(dGTP) 1.3 M^-1 s^-1
SARS coronavirus: nucleoside-triphosphatase (EC 3.6.1.15). Source: The severe acute respiratory syndrome (SARS) coronavirus NTPase/helicase belongs to a distinct class of 5` to 3` viral helicases (PMID 12917423).
  - forward direction; rate law Michaelis-Menten; recombinant; pH 6.6, 25 °C; kcat/Km(dGTP) 2.14e+04 M^-1 s^-1, concentration(unknown compound) 8e-09 M, concentration(dGTP) 0 to 0.003 M, kcat 7.5 s^-1, Km(dGTP) 0.00035 M

Reaction: H2O + dGTP <-> Phosphate + dGDP (SABIO-RK)